A biochemical reaction

[Equation]
trans-Permethrin + H2O <=> (3-Phenoxyphenyl)methanol + (1S,3R)-3-(2,2-Dichloroethenyl)-2,2-dimethylcyclopropanecarboxylate

[Compounds]
- H2O (C00001, H2O)
- (3-Phenoxyphenyl)methanol (C19800, C13H12O2)
- (1S,3R)-3-(2,2-Dichloroethenyl)-2,2-dimethylcyclopropanecarboxylate (C19844)
- trans-Permethrin (C19864, C21H20Cl2O3)

[Substrate-product pairs]
- (1S,3R)-3-(2,2-Dichloroethenyl)-2,2-dimethylcyclopropanecarboxylate / trans-Permethrin (RC00020)
- (3-Phenoxyphenyl)methanol / trans-Permethrin (RC00041)

The reaction described above: trans-permethrin acylhydrolase
KEGG reaction R09724

[Enzymes]
- pyrethroid hydrolase (EC 3.1.1.88)

[Comment]
- pyrethroid-ester hydrolase

[Cross-references]
- RHEA: 30286
